lorcaserin
Homo sapiens, Comparative Toxicogenomics Database, MeSH C506658

Interactions in context:
- UGT1A6 protein results in increased carbamoylation of and results in increased glucuronidation of lorcaserin (PMID 22259019)
- UGT1A9 protein results in increased carbamoylation of and results in increased glucuronidation of lorcaserin (PMID 22259019)
- UGT2B15 protein results in increased carbamoylation of and results in increased glucuronidation of lorcaserin (PMID 22259019)
- UGT2B17 protein results in increased carbamoylation of and results in increased glucuronidation of lorcaserin (PMID 22259019)
- UGT2B7 protein results in increased carbamoylation of and results in increased glucuronidation of lorcaserin (PMID 22259019)
